# Sezary Syndrome
Organism: Homo sapiens
Source: DisGeNet, disease

Members (27):
ARID1A, BRAF, BRD9, CARD11, CCR4, CD28, CDKN1B, CDKN2A, CHD3, CREBBP, CTLA4, DNMT3A, IL2RG, IL32, KMT2C, KMT2D, MAPK1, PLCG1, PRKG1, PTEN, RB1, RPS6KA1, SMARCA4, TET2, TNFRSF1B, TP53, ZEB1